A biochemical reaction

Equation:
Protein C-terminal S-farnesyl-L-cysteine + Methanol <=> Protein C-terminal S-farnesyl-L-cysteine methyl ester + H2O

Compounds:
H2O (C00001, H2O)
Methanol (C00132, CH4O)
Protein C-terminal S-farnesyl-L-cysteine (C04506, C20H33N2O3SR(C2H2NOR)n)
Protein C-terminal S-farnesyl-L-cysteine methyl ester (C04748, C21H35N2O3SR(C2H2NOR)n)

Substrate-product pairs:
Protein C-terminal S-farnesyl-L-cysteine / Protein C-terminal S-farnesyl-L-cysteine methyl ester (RC00460)
Methanol / Protein C-terminal S-farnesyl-L-cysteine methyl ester (RC00461)

Pathways:
Terpenoid backbone biosynthesis (map00900)
Biosynthesis of secondary metabolites (map01110)

The reaction described above: prenylcycteine methylesterase
KEGG reaction R09846

Enzymes:
(EC 3.1.1.-)

Orthologs:
prenylcysteine alpha-carboxyl methylesterase (PCME, K15889): Arabidopsis ICME-LIKE1, ICME-LIKE2, PCME

Cross-references:
RHEA: 48523
